1 alpha-hydroxyergocalciferol
Ciona intestinalis, Comparative Toxicogenomics Database, MeSH C042533

1 alpha-hydroxyergocalciferol results in increased activity of protein:
- VDR-B (PMID 17997857)
